E;O
Organism: Homo sapiens
Source: CancerGeneCensus, tissue type

Members (33):
ARHGAP5, ASPM, AXIN1, BRAF, CBLC, CNTNAP2, DROSHA, EGFR, GNA11, GNAQ, GOPC, HIF1A, KLF6, KMT2D, LARP4B, MAX, MLH1, NTRK2, PIK3CA, PIK3R1, PIK3R3, PRDM2, PTPRD, QKI, RAF1, RET, ROS1, SOS1, TERT, TMEM127, TSC1, TSC2, YAP1